Marine algae as emerging therapeutic alternatives for depression: A review
Marine algae as emerging therapeutic alternatives for depression: A review. Kogilavani Subermaniam, et al. Iran J Basic Med Sci. 2021 Aug;24(8):997-1013. PMC8591755, F3

The hypothesis of neuroplasticity involving BDNF in the pathogenesis of depression. Chronic stress leads to a decrease in hippocampal BDNF expression, causing a reduction in the binding of BDNF to TrkB receptors needed for activation of the BDNF-TrkB signaling pathway (indicated by solid arrows). This results in compromised neuroplasticity, and reduced neuronal survival rate, dendritic growth, spine density, synaptogenesis, and maturation of neurons

Candidate Homo sapiens genes, from OCR of the figure and alias matching: NTRK2, BDNF, BDNF-AS, PIK3CA, PIK3CB, PIK3CD, PIK3CG, PIK3R3, PIK3R4, PIK3R5, PIK3R6, PIK3R1, PIK3R2, AKT1, AKT2, AKT3, GSK3B, CREB1, CREB3, CREB5, CREB3L1, CREB3L2, CREB3L3, CREB3L4, CREM, ATF1, ATF2
